serine-sulfate ammonia-lyase
EC 4.3.1.10
Class: Lyases > Carbon-nitrogen lyases > Ammonia-lyases
Systematic name: L-serine-O-sulfate ammonia-lyase (pyruvate-forming)
Also called: (L-SOS)lyase

[Reaction]
- L-serine O-sulfate + H2O = pyruvate + NH3 + sulfate

[Reactions in KEGG]
- alpha-Amino acid <=> 2,3-Ene acid + Ammonia (R06132)
- L-Serine O-sulfate + H2O <=> Pyruvate + Ammonia + Sulfate (R00532)

[Substrates]
- L-serine O-sulfate; H2O

[Products]
- pyruvate; NH3; sulfate

[History]
- EC 4.3.1.10 created 1972

[References]
- Thomas JH and Tudball N. Studies on the enzymic degradation of L-serine O-sulphate by a rat liver preparation. Biochem J 105:467-72 (1967) PMID:5583990
